One lipid class (a kind of Globoside NeuAc(a2-6)-MSGG), from SwissLipids.
SMILES: [C@H]([C@@H](/C=C/CCCCCCCCCCCCC)O)(NC(=O)*)CO[C@@H]1O[C@@H]([C@@H](O[C@@H]2O[C@@H]([C@H](O[C@@H]3[C@@H]([C@@H](O[C@H]4[C@@H]([C@H]([C@H]([C@H](O4)CO)O)O[C@H]5[C@@H]([C@@H](O[C@]6(O[C@@]([C@@H]([C@H](C6)O)NC(C)=O)([H])[C@@H]([C@@H](CO)O)O)C([O-])=O)[C@H]([C@@H](CO[C@]7(O[C@@]([C@@H]([C@H](C7)O)NC(C)=O)([H])[C@@H]([C@@H](CO)O)O)C([O-])=O)O5)O)O)NC(C)=O)[C@H]([C@@H](CO)O3)O)O)[C@@H]([C@H]2O)O)CO)[C@@H]([C@H]1O)O)CO

Name of this entry: Globoside NeuAc(a2-6)-MSGG (d18:1(4E)).